Organism: Homo sapiens

Regulation collected from pathway and interaction resources:
1. FOXP3 (Forkhead box protein P3) regulates transcription of [this gene product] [HTRIdb; PMID 20554955]

Intercellular roles and location: plasma membrane, receptor

Target: TRBJ2-4
Identifier: A0A0A0MT87
Protein name: T cell receptor beta joining 2-4